# Cyclin M-CDK10 complex
Organism: Mus musculus
Complex Portal accession: CPX-327

Cyclin-dependent protein kinase. Acts as a cell cycle regulator in some cells and as a tumor suppressor in others. Inhibits the transcriptional activity of Ets2 (P15037) by positively controlling its degradation by the proteasome, through the phosphorylation of Ser-220 and Ser-225.

Properties: CDKs have a two-lobed structure. The amino-terminal lobe contains beta-sheets, the carboxy-terminal lobe is rich in alpha-helices, and the active site is sandwiched in-between. In the cyclin-free, monomeric form the CDK catalytic cleft is closed by a region known as the T-loop, preventing enzymatic activity. Cyclin binding leads to a conformational change, enabling activation of catalytic activity.

Gene Ontology: regulation of cell cycle G2/M phase transition (GO:1902749); cyclin-dependent protein serine/threonine kinase activity (GO:0004693); cyclin-dependent protein kinase holoenzyme complex (GO:0000307)

Components:
1. Cdk10 (Cyclin-dependent kinase 10, UniProt Q3UMM4)
2. Ccnq (Cyclin-Q, UniProt Q8QZR8)

EC: 2.7.11.22
Evidence: biological system reconstruction evidence based on homology evidence used in manual assertion (ECO:0005610)